laccase
EC 1.10.3.2
Class: Oxidoreductases > Acting on diphenols and related substances as donors > With oxygen as acceptor
Systematic name: benzenediol:oxygen oxidoreductase
Also called: urishiol oxidase; urushiol oxidase; p-diphenol oxidase

[Reaction]
- 4 benzenediol + O2 = 4 benzosemiquinone + 2 H2O

[Reactions in KEGG]
- Oxygen + 4 Benzenediol <=> 4 Semiquinone + 2 H2O (R00083)

[Substrates]
- benzenediol; O2

[Products]
- benzosemiquinone; H2O

[Comment]
- A group of multi-copper proteins of low specificity acting on both o- and p-quinols, and often acting also on aminophenols and phenylenediamine. The semiquinone may react further either enzymically or non-enzymically.

[Orthologs]
- laccase (K05909): Arabidopsis LAC1, LAC2, LAC3, IRX12, LAC5, LAC6, LAC7, LAC8, AT5G01050, LAC10, LAC11, LAC12, LAC13, LAC14, TT10, LAC16, LAC17
- laccase (lccA, K00421)

[History]
- EC 1.10.3.2 created 1961, deleted 1972, reinstated 1978

[References]
- Dawson CR and Tarpley WB. The copper oxidases. In: Sumner JB, Myrback K (eds). The Enzymes. 1st ed. Vol. 2. New York: Academic Press; 1951. p. 454-498.
- Keilin D and Mann T. Laccase, a blue copper-protein oxidase from the latex of Rhus succedanea. Nature (Lond) 143:23-24 (1939)
- Malmstrom BG et al. Copper-containing oxidases and superoxide dismutase. In: Boyer PD (ed). The Enzymes. 3rd ed. Vol. 12. New York: Academic Press; 1975. p. 507-579.
- Mayer AM and Harel E. Polyphenol oxidases in plants. Phytochemistry 18:193-215 (1979)
- NAKAMURA T. Purification and physico-chemical properties of laccase. Biochim Biophys Acta 30:44-52 (1958) PMID:13584395
- NAKAMURA T. Stoichiometric studies on the action of laccase. Biochim Biophys Acta 30:538-42 (1958) PMID:13618260
- PEISACH J and LEVINE WG. A COMPARISON OF THE ENZYMIC ACTIVITIES OF PIG CERULOPLASMIN AND RHUS VERNICIFERA LACCASE. J Biol Chem 240:2284-9 (1965) PMID:14304827
- Reinhammar B and Malmstrom BG. "Blue" copper-containing oxidases. In: Spiro TG (ed). Copper Proteins. New York: Copper Proteins; 1981. p. 109-149.
